Organism: Homo sapiens

Regulation collected from pathway and interaction resources:
- PRKD1 (Serine/threonine-protein kinase D1) inhibits [this gene product] [HPRD, PhosphoSite, REACH, RLIMS-P, SIGNOR, Sparser, iPTMnet, phosphoELM; PMID 20444975, 21152398, 21285358, 22875984, 23830809]
- AR (Androgen receptor) regulates transcription of [this gene product] [HTRIdb; PMID 20610535]
- Phosphorylation at Ser240 by PRKD1 [HPRD, PhosphoSite, REACH, RLIMS-P, SIGNOR, Sparser, phosphoELM; PMID 20444975, 21152398, 21285358, 23830809]
- Binding partners, no direction known: FKBP6 [HINT, IntAct, Lit-BM-17; PMID 33961781, 25036637, 26186194]; VAPA [ELM, HINT, HPRD, IntAct, Lit-BM-17; PMID 12727870, 15212954, 20178991, 12023275, 25681634, 26496610, 29997244, 33961781, 35271311, 32814053]; VAPB [BioGRID, HINT; PMID 39119292, 33961781, 35271311]

Intercellular roles and location: intracellular

Target: OSBP
Identifier: P22059
Protein name: Oxysterol-binding protein 1